Reactions and enzymes of one metabolic pathway
- quinate/shikimate dehydrogenase (quinone) (EC 1.1.5.8): quinate + quinone = 3-dehydroquinate + quinol
   note: natural substrates
   ids: KEGG R09322; MetaCyc 1.1.99.25-RXN; BRENDA BR29376
- 3-dehydroshikimate dehydratase (EC 4.2.1.118): 3-dehydro-shikimate = 3,4-dihydroxybenzoate + H2O
   note: natural substrates
   ids: KEGG R01627; MetaCyc DHSHIKIMATE-DEHYDRO-RXN; SABIO-RK 1768; BRENDA BR49127
- 3-dehydroquinate dehydratase (EC 4.2.1.10) [Saccharomyces cerevisiae S288C ARO1; Escherichia coli K-12 aroD; Arabidopsis thaliana EMB3004; Bacillus subtilis subsp. subtilis str. 168 aroD, yqhS]: 3-dehydroquinate = 3-dehydroshikimate + H2O
   note: natural substrates
   ids: KEGG R03084; MetaCyc 3-DEHYDROQUINATE-DEHYDRATASE-RXN; SABIO-RK 2924; BRENDA BR401
Gene names in square brackets are Swiss-Prot proteins with that EC number.

Pathway: quinate degradation I (MetaCyc pathway; reactions matched in BKMS-react)